# T-box(Gly) regulon

Organism: Bacillus pumilus SAFR-032
Source: RegPrecise 3
Regulator type: RNA regulatory element
Size: 2 genes in 1 operons
Method: comparative genomics reconstruction; positions are relative to the first gene's start codon

Regulated operons:
Operon glyQ-glyS
  Element: ATATGTTGCATTGAC... at -291 (score 93.3)
  glyQ (BPUM_2259): Glycyl-tRNA synthetase alpha chain (EC 6.1.1.14)
  glyS (BPUM_2258): Glycyl-tRNA synthetase beta chain (EC 6.1.1.14)

Biological process: Amino acid metabolism
Effector: Gly-tRNA
Regulator family: RF00230
Regulog: T-box(Gly) - Bacillales
